Caption: Neural circuits underlying maternal motivation and caregiving behavior. This schematic illustrates key brain regions and neurotransmitter pathways involved in maternal behavior. The medial preoptic area (MPOA) projects to the ventral tegmental area (VTA) though MPOAEsr1 + GABAergic (magenta) neurons that synapse on non-dopaminergic cells (gray), and potentially other yet to be determined mechanisms. The MPOA also projects to the periaqueductal gray (PAG) via GABAergic pathway. The VTA sends dopaminergic (blue) projections to the nucleus accumbens (NAc), which in turn sends GABAergic (magenta) projections to the ventral pallidum (VP). The basolateral amygdala (BLA) provides glutamatergic (green) input to both the NAc and VP. Gray arrows indicate projections that are less well-characterized or involve mixed neurotransmitter signaling. Outlines of brain regions indicate their place in classic appetitive vs consummatory networks, with consideration given to conflicting results. Solid outlines (VTA, BLA) are established as exclusively appetitive regions. Dashed outlines (MPOA, PAG, NAc, VP) indicate brain regions that may be involved in both appetitive and consummatory behaviors. In the classic appetitive vs consummatory brain networks the MPOA-VTA-NAc network in appetitive and MPOA-PAG is consummatory
Paper: Dopamine dynamics underlying maternal motivation and reward. Katherine R. Day, et al. Neurosci Res. 2025 Sep;218(NA). PMC12478588, F2
Pathway figure: Neural circuits underlying maternal motivation and caregiving behavior
